BCL2L11: pathway-derived functional interactions
Reactome functional interaction network. Organism: Homo sapiens.

BCL2L11 acts on [activation] CASP3.
BCL2L11 is acted on by [activation, catalysis] MAPK8.
BCL2L11 is acted on by [activation] MAPK10, MAPK9.
BCL2L11 is acted on by [expression control] E2F1, MYC.
BCL2L11 is functionally linked, without direction, to [same complex, shared input] BCL2, BCL2L1.
BCL2L11 is functionally linked, without direction, to [same complex] DYNLL1.
BCL2L11 is functionally linked, without direction, to [shared input] BAD.
BCL2L11 is inhibited by (-) [inhibition] MCL1.